Curated chemical-gene interactions, Comparative Toxicogenomics Database
Organism: Ovis aries

Effects on cell and tissue processes:
- the compound results in decreased carbonate dehydratase activity, in Blood (PMID 28960668)

Compound: ceftiofur (MeSH C053503)
